Analysis of Individual Molecular Events of DNA Damage Response by Flow and Image Assisted Cytometry
Analysis of Individual Molecular Events of DNA Damage Response by Flow and Image Assisted Cytometry. Zbigniew Darzynkiewicz, et al. Methods Cell Biol. ;103:115-147. PMC3132181, F2

DNA damage (induction of DSBs) triggers activation of ATM () which in turn phosphorylates Chk2 on Thr68 causing its dimerization. Phosphorylation of Chk2 can also be mediated by ATR but this occurs in response to replication stress rather than DSB. Within the dimer of Chk2 phosphorylation at Thr383, Thr387 and Ser516 takes place which leads to dissociation of the dimer onto monomers. Both multiphosphorylated dimers and monomers of Chk2 are enzymatically active and able to phosphorylate the downstream substrates. Among these substrates are the Cdc25C and Cdc25A phosphatases whose phosphorylation by Chk2 promotes binding to a 14-3-3 protein () thereby preventing translocation into the nucleus and dephosphorylation of inhibitory phospohorylations at Thr14 and Tyr15 on cyclin/CDK complexes. This halts cell cycle transitions from G2 to M (Cdc25C) and G1 to S, (Cdc25A) respectively. Phosphorylation of Cdc25 phosphatases also accelerates their proteasomal degradation (). A redundant mechanism of cell arrest in G1 involves phosphorylation of p53 by Chk2 which may lead to upregulation of the cdk2 inhibitor p21CIP1/WAF1. Phosphorylation of p53 may also result in upregulation of the proapoptotic protein Bax. Apoptosis may additionally be promoted by phosphorylation of PML and E2F-1. Phosphorylation of BRCA1 engages it in the DNA repair pathway.

Text mining of the figure suggests these Homo sapiens genes: ATM, ATR, CDC25C, CDC25A, PML, BRCA1, CDK1, CDK2, BAX
Text mining of the figure suggests these Mus musculus genes: Atm, Atr, Cdc25c, Cdc25a, Pml, Brca1, Cdk1, Cdk2, Bax
